pyridinol guanylyltransferase
Rhea reaction RHEA:85479

Enzyme classification: EC 2.7.7.109, pyridinol guanylyltransferase
Equation: 6-carboxymethyl-3,5-dimethyl-4-hydroxypyridin-2-ol + GTP + H(+) = guanylylpyridinol + diphosphate
Left side:
- 6-carboxymethyl-3,5-dimethyl-4-hydroxypyridin-2-ol [6-carboxymethyl-3,5-dimethyl-4-hydroxypyridin-2-ol(2−)]: CHEBI:234381; formula C9H9NO4, charge -2; SMILES Cc1c(O)nc(CC(=O)[O-])c(C)c1[O-]
- GTP [GTP(4−)]: CHEBI:37565; formula C10H12N5O14P3, charge -4; SMILES Nc1nc2c(ncn2[C@@H]2O[C@H](COP(=O)([O-])OP(=O)([O-])OP(=O)([O-])[O-])[C@@H](O)[C@H]2O)c(=O)[nH]1
- H(+) [hydron]: CHEBI:15378; formula H, charge 1; SMILES [H+]
Right side:
- guanylylpyridinol [guanylylpyridinol(2−)]: CHEBI:234382; formula C19H21N6O11P, charge -2; SMILES Cc1c(O)nc(CC(=O)[O-])c(C)c1OP(=O)([O-])OC[C@H]1O[C@@H](n2cnc3c(=O)[nH]c(N)nc32)[C@H](O)[C@@H]1O
- diphosphate [diphosphate(3−)]: CHEBI:33019; formula HO7P2, charge -3; SMILES O=P([O-])([O-])OP(=O)([O-])O
Reaction SMILES (left to right): CC1=C(O)N=C(CC(=O)[O-])C(C)=C1[O-].NC1=NC2=C(N=CN2[C@@H]2O[C@H](COP(=O)([O-])OP(=O)([O-])OP(=O)([O-])[O-])[C@@H](O)[C@H]2O)C(=O)N1.[H+]>>CC1=C(O)N=C(CC(=O)[O-])C(C)=C1OP(=O)([O-])OC[C@H]1O[C@@H](N2/C=N\C3=C2N=C(N)NC3=O)[C@H](O)[C@@H]1O.O=P([O-])([O-])OP(=O)([O-])O
Status: approved, chemically balanced.
Gene Ontology function: GO:0160298 pyridinol guanylyltransferase activity
Cross-references: MetaCyc RXN-25021; KEGG R13518

Enzymes curated in Swiss-Prot (2 proteins, 2 organisms):
- Methanococcus maripaludis (strain DSM 14266 / JCM 13030 / NBRC 101832 / S2 / LL): hcgB, Pyridinol guanylyltransferase HcgB (Q6LX55; physiological direction left-to-right; experimental; PMID:27391308, PMID:28294213, PMID:35286742)
- Methanocaldococcus jannaschii (strain ATCC 43067 / DSM 2661 / JAL-1 / JCM 10045 / NBRC 100440) (Methanococcus jannaschii): hcgB, Pyridinol guanylyltransferase HcgB (Q57912; physiological direction left-to-right; curator inference; PMID:24249552, PMID:28294213)

Literature: PMID:24249552, PMID:28294213
